Organism: Homo sapiens

Regulation collected from pathway and interaction resources:
1. PRKN (E3 ubiquitin-protein ligase parkin) inhibits [this gene product] [SPIKE; PMID 20418918]
2. Signalling regulators without a cited paper, each activates [this gene product]: NCOA1, SRC [KEGG]
3. ESR1 (Estrogen receptor) regulates transcription of [this gene product] [HTRIdb; PMID 18414489]
4. Binding partners, no direction known: BORCS5 [HPRD, IntAct, SPIKE; PMID 16189514, 25416956]; CD101 [HPRD, SPIKE; PMID 16169070]; CHD3 [HPRD, SPIKE; PMID 16169070]; KHDC4 [HINT, HuRI, IntAct; PMID 26871637, 32296183]; KHSRP [ELM, LMPID, SPIKE; PMID 16914741, 17353931]; PCBP1 [HPRD, Lit-BM-17, SPIKE; PMID 16713569]; PPP1R16A [HPRD, Lit-BM-17, SPIKE; PMID 16169070]; [this gene product] [HINT, HPRD, HuRI, IntAct; PMID 18059478, 33253191, 16189514, 21516116, 22365833, 25416956]; RNPS1 [HINT, SPIKE; PMID 17353931, 33961781]; RO60 [HINT, SPIKE; PMID 17353931, 33961781]; SAP30BP [HINT, HPRD, IntAct, Lit-BM-17, SPIKE; PMID 18255255, 16189514, 21516116, 22365833, 25416956, 32814053]; SF1 [HINT, HuRI; PMID 26420826, 34133714]; SIAH1 [HINT, IntAct, Lit-BM-17; PMID 23208506, 21516116, 21988832, 25416956]; SRSF11 [HINT, HPRD, HuRI, IntAct, SPIKE; PMID 17353931, 33961781, 34133714, 10606266, 25416956]; SSB [HINT, SPIKE; PMID 17353931, 33961781]; U2AF2 [HINT, HPRD, HuRI, IntAct, Lit-BM-17, SPIKE; PMID 17353931, 10866799, 16169070, 16189514, 22365833, 25416956]; VIM [HPRD, SPIKE; PMID 16169070]; YWHAG [DOMINO, HINT, HPRD, IntAct, SPIKE; PMID 15324660, 17353931]

Intercellular roles and location: intracellular
NetPath pathways: Thymic stromal lymphopoietin (TSLP)

Target: PUF60
Identifier: Q9UHX1
Protein name: Poly(U)-binding-splicing factor PUF60